Ortholog: acetylcholinesterase
KEGG ortholog K01049
Symbol: ACHE
EC: 3.1.1.7

[Reactions catalysed]
  Acetylcholine + H2O <=> Choline + Acetate (R01026)

[Pathways]
  Glycerophospholipid metabolism (map00564)
  Neuroactive ligand signaling (map04082)
  Cholinergic synapse (map04725)

[Functional classification]
  KEGG Orthology (KO) > Brite Hierarchies > Protein families: signaling and cellular processes > Glycosylphosphatidylinositol (GPI)-anchored proteins
  Enzymes > 3. Hydrolases > 3.1  Acting on ester bonds > 3.1.1  Carboxylic-ester hydrolases > 3.1.1.7  acetylcholinesterase
  Glycosylphosphatidylinositol (GPI)-anchored proteins > Enzymes

[Genes in model organisms]
  Homo sapiens (human): ACHE
  Mus musculus (house mouse): Ache
  Drosophila melanogaster (fruit fly): Ace, CG4757
  Caenorhabditis elegans (nematode): ace-1, ace-2, ace-4
  Rattus norvegicus (rat): Ache
  Danio rerio (zebrafish): ache

[Cross-references]
  GO: 0003990

[References]
  Soreq H and Seidman S. Acetylcholinesterase--new roles for an old actor. Nat Rev Neurosci 2:294-302 (2001) doi:10.1038/35067589
  Soreq H et al. Molecular cloning and construction of the coding region for human acetylcholinesterase reveals a G + C-rich attenuating structure. Proc Natl Acad Sci U S A 87:9688-92 (1990) PMID:2263619
